MNXR166918: trans-2-enoyl-CoA reductase (NADPH)

Reaction: a (2E)-enoyl-CoA (MNXM1364410) + NADPH (MNXM738702) = NADP(+) (MNXM5) + a 2,3-saturated acyl-CoA (MNXM726999)
Not balanced or not checked.
EC numbers: 1.3.1.38 (trans-2-enoyl-CoA reductase (NADPH))

The same reaction in each source database:
- Rhea 33763: a (2E)-enoyl-CoA + NADPH + H(+) = a 2,3-saturated acyl-CoA + NADP(+)
